20-methyl-21,22-didehydro-20,21-dihydrobotryococcene + S-adenosyl-L-methionine = 3,20-dimethyl-1,2,21,22-tetradehydro-2,3,20,21-tetrahydrobotryococcene + S-adenosyl-L-homocysteine + H(+)
Rhea reaction RHEA:34663

Left side:
- 20-methyl-21,22-didehydro-20,21-dihydrobotryococcene: CHEBI:70864; formula C31H52, charge 0; SMILES C=C[C@@](C)(/C=C/[C@H](C)CC/C=C(\C)CCC(C)C(=C)C)CC/C=C(\C)CCC=C(C)C
- S-adenosyl-L-methionine [S-adenosyl-L-methionine zwitterion]: CHEBI:59789; formula C15H23N6O5S, charge 1; SMILES C[S+](CC[C@H]([NH3+])C(=O)[O-])C[C@H]1O[C@@H](n2cnc3c(N)ncnc32)[C@H](O)[C@@H]1O
Right side:
- 3,20-dimethyl-1,2,21,22-tetradehydro-2,3,20,21-tetrahydrobotryococcene: CHEBI:70865; formula C32H54, charge 0; SMILES C=C[C@@](C)(/C=C/[C@H](C)CC/C=C(\C)CCC(C)C(=C)C)CC/C=C(\C)CCC(C)C(=C)C
- S-adenosyl-L-homocysteine [S-adenosyl-L-homocysteine zwitterion]: CHEBI:57856; formula C14H20N6O5S, charge 0; SMILES Nc1ncnc2c1ncn2[C@@H]1O[C@H](CSCC[C@H]([NH3+])C(=O)[O-])[C@@H](O)[C@H]1O
- H(+) [hydron]: CHEBI:15378; formula H, charge 1; SMILES [H+]
Reaction SMILES (left to right): C=C[C@@](C)(/C=C/[C@H](C)CC/C=C(\C)CCC(C)C(=C)C)CC/C=C(\C)CCC=C(C)C.C[S+](CC[C@H]([NH3+])C(=O)[O-])C[C@H]1O[C@@H](N2C=NC3=C2N=CN=C3N)[C@H](O)[C@@H]1O>>C=C[C@@](C)(/C=C/[C@H](C)CC/C=C(\C)CCC(C)C(=C)C)CC/C=C(\C)CCC(C)C(=C)C.NC1=NC=NC2=C1N=CN2[C@@H]1O[C@H](CSCC[C@H]([NH3+])C(=O)[O-])[C@@H](O)[C@H]1O.[H+]
Status: approved, chemically balanced.
Cross-references: MetaCyc RXN-13283; KEGG R10198
Comment: RHEA:34663 part of RHEA:34655

Literature: PMID:22241476
